Pathway figure: Methylmercury, an environmental electrophile capable of activation and disruption of the Akt/CREB/Bcl-2 signal transduction pathway in SH-SY5Y cells
Paper: Methylmercury, an environmental electrophile capable of activation and disruption of the Akt/CREB/Bcl-2 signal transduction pathway in SH-SY5Y cells. Takamitsu Unoki, et al. Sci Rep. 2016;6:28944. PMC4928048, F7
Candidate Homo sapiens genes, from OCR of the figure and alias matching: BCL2, CREB5, CREB3L2, CREB3L3, AKT3, CREB3, CREM, ATF1, ATF2, AKT2, CREB3L4, PTEN, AKT1, CREB3L1, CREB1

Caption: . Biphasic regulation of Akt/CREB/Bcl-2 signaling mediated by MeHg.
